O-ureido-serine racemase
KEGG ortholog K19724
Symbol: dcsC
EC: 5.1.1.19

Reactions catalysed:
- O-Ureido-L-serine <=> O-Ureido-D-serine (R10488)

Pathways:
- Biosynthesis of various antibiotics (map00998)
- Metabolic pathways (map01100)
- Biosynthesis of secondary metabolites (map01110)

Modules:
- Cycloserine biosynthesis, arginine/serine => cycloserine (M00785)

Functional classification:
- Enzymes > 5. Isomerases > 5.1  Racemases and epimerases > 5.1.1  Acting on amino acids and derivatives > 5.1.1.19  O-ureido-serine racemase

Cross-references:
- RN: R10488
- COG: COG0253

References:
- Kumagai T et al. Molecular cloning and heterologous expression of a biosynthetic gene cluster for the antitubercular agent D-cycloserine produced by Streptomyces lavendulae. Antimicrob Agents Chemother 54:1132-9 (2010) doi:10.1128/AAC.01226-09
